Westiellamide (cpd11380) in ModelSEED biochemistry

formula C27H42N6O6, charge 0, mass 546.0; SMILES CC(C)[C@@H]1NC(=O)[C@H]2N=C(O[C@@H]2C)[C@H](C(C)C)NC(=O)[C@H]2N=C(O[C@@H]2C)[C@H](C(C)C)NC(=O)[C@H]2N=C1O[C@@H]2C; InChIKey MIDTUAMKJJDHAR-YAWPOEEYSA-N

Synonyms: cycloxazoline; trisoxazoline

KEGG C15739; MetaCyc CPD-10405

Formed in:
- H2O [inside] + ATP [inside] + Westiellamide [outside] => ADP [inside] + Phosphate [inside] + H+ [inside] + Westiellamide [inside] (rxn18624, EC 3.6.3.23)